GET1: pathway-derived functional interactions
Reactome functional interaction network. Organism: Homo sapiens.

- GET1 is functionally linked, without direction, to [same complex, shared input] ALDH3A2, CYB5A, EMD, GET3, HMOX1, OTOF, SEC61B, SEC61G, SERP1, STX1A, STX5, UBE2J2, VAMP2, VAPA.
- GET1 is functionally linked, without direction, to [same complex] CAMLG.